Data on one enzyme class from the literature (BRENDA) (part 1 of 39)

Enzyme: EC 1.1.1.1: alcohol dehydrogenase.
Synonyms: (R)-specific alcohol dehydrogenase, 40 kDa allergen, Aadh1, acetaldehyde-alcohol dehydrogenase, ADH, ADH 1, ADH class III, ADH I, ADH II, ADH-10, ADH-A, ADH-A2, ADH-B2, ADH-C2, ADH-HT, ADH-I, ADH1, ADH1B, ADH1C, ADH1C*1, ADH1C*2, Adh1p, ADH2, ADH3, ADH4, ADH5, ADH6Hp, ADH8, AdhA, AdhB, AdhC, AdhD, AdhE, ADHES77, ADS1, AFPDH, alcohol dehydrogenase, alcohol dehydrogenase (NAD), alcohol dehydrogenase 1, alcohol dehydrogenase 10, alcohol dehydrogenase 2, alcohol dehydrogenase 3, alcohol dehydrogenase 5, alcohol dehydrogenase class-P, alcohol dehydrogenase D, alcohol dehydrogenase GroES domain protein, alcohol dehydrogenase I, alcohol dehydrogenase II, Alcohol dehydrogenase-B2, alcohol dependent dehydrogenase, alcohol-aldehyde/ketone oxidoreductase, NAD+-dependent, alcohol:NAD+ oxidoreductase, aldehyde dehydrogenase, aldehyde reductase, aldehyde/alcohol dehydrogenase, ALDH, aliphatic alcohol dehydrogenase, alpha-ketoaldehyde dehydrogenase, anti-Prelog reductase, APE2239, APE_2239.1, ARAD1B16786p, bi-functional alcohol/aldehyde dehydrogenase, bifunctional acetaldehyde-alcohol dehydrogenase, bifunctional alcohol/aldehyde dehydrogenase, CHY1186, class I ADH, class I ALDH, class II ADH, class III ADH, class III alcohol dehydrogenase, class IV ADH, Cm-ADH2, Cthe_0423, DADH, dehydrogenase, alcohol, ethanol dehydrogenase, FALDH, FDH, Gastric alcohol dehydrogenase, Glutathione-dependent formaldehyde dehydrogenase, glutathione-dependent formaldehyde dehydrogenase/alcohol dehydrogenase, GSH-FDH, GSH-FDH/ADH, HLAD, hLADH, HpADH3, HtADH, HvADH1, HVO_2428, iron-containing alcohol dehydrogenase, KlADH4, KlDH3, KmADH3, KmADH4, LSADH, medium chain alcohol dehydrogenase, medium-chain NAD+-dependent ADH, medium-chain secondary alcohol dehydrogenase, MGD, More, NAD(H)-dependent alcohol dehydrogenase, NAD+-ADH, NAD+-dependent (S)-stereospecific alcohol dehydrogenase, NAD+-dependent alcohol dehydrogenase, NAD+-dependent SDR, NAD+-linked alcohol dehydrogenase 1, NAD+-linked methylglyoxal dehydrogenase, NAD-dependent alcohol dehydrogenase, NAD-dependent medium-chain ADH, NAD-specific aromatic alcohol dehydrogenase, NADH-alcohol dehydrogenase, NADH-aldehyde dehydrogenase, NADH-dependent alcohol dehydrogenase, NADH-dependent anti-Prelog specific ADH, NADH:p-NTF-reductase, Octanol dehydrogenase, Pcal_1311, PF0991 protein, PF1960, PFADH, primary alcohol dehydrogenase, Retinol dehydrogenase, SaADH, SaADH2, SADH, SCAD, sec-ADH A, short-chain ADH, short-chain dehydrogenase/reductase, short-chain NAD(H)-dependent dehydrogenase/reductase, slr1192, SSADH, SsADH-10, SSO2536, ST0053, Ta1316 ADH, TaDH, TBADH, Teth39_0206, Teth39_0218, Teth514_0627, TK0845, Tsac_0416, Y-ADH, YADH, YADH-1, yeast alcohol dehydrogenase, YIM1, YLL056C, YMR152W, Ymr152wp
KEGG pathways: Aminobenzoate degradation; Biosynthesis of secondary metabolites; Butanoate metabolism; Chloroalkane and chloroalkene degradation; Drug metabolism - cytochrome P450; Fatty acid degradation; Geraniol degradation; Glycerolipid metabolism; Glycerophospholipid metabolism; Glycine, serine and threonine metabolism; Glycolysis / Gluconeogenesis; Glyoxylate and dicarboxylate metabolism; Limonene and pinene degradation; Metabolism of xenobiotics by cytochrome P450; Methane metabolism; Microbial metabolism in diverse environments; Naphthalene degradation; Phenylalanine metabolism; Propanoate metabolism; Pyruvate metabolism; Retinol metabolism; Tryptophan metabolism; Tyrosine metabolism
MetaCyc pathways: (R,R)-butanediol biosynthesis; (R,R)-butanediol degradation; (S)-propane-1,2-diol degradation; 1,3-propanediol biosynthesis (engineered); 3-chlorotoluene degradation II; 3-methylbutanol biosynthesis (engineered); 4-toluenecarboxylate degradation; C20,20 CDP-archaeol biosynthesis; C25,25 CDP-archaeol biosynthesis; CDP-diacylglycerol biosynthesis I; CDP-diacylglycerol biosynthesis II; CDP-diacylglycerol biosynthesis III; D-galacturonate degradation IV; D-phenylglycine degradation; D-xylose degradation to ethylene glycol (engineered); Fe(II) oxidation; L-isoleucine degradation II; L-leucine degradation III; L-methionine degradation III; L-phenylalanine degradation III; L-tryptophan degradation V (side chain pathway); L-tryptophan degradation VIII (to tryptophol); L-tyrosine degradation III; L-valine degradation II; NAD(P)/NADPH interconversion; NADH to cytochrome bd oxidase electron transfer I; NADH to cytochrome bd oxidase electron transfer II; NADH to cytochrome bo oxidase electron transfer I; NADH to cytochrome bo oxidase electron transfer II; acetaldehyde biosynthesis I; acetone degradation I (to methylglyoxal); acetone degradation II (to acetoacetate); acetone degradation III (to propane-1,2-diol); acetylene degradation (anaerobic); aerobic respiration I (cytochrome c); aerobic respiration II (cytochrome c) (yeast); aerobic respiration III (alternative oxidase pathway); benzoate biosynthesis II (CoA-independent, non-beta-oxidative); benzoate biosynthesis III (CoA-dependent, non-beta-oxidative); beta myrcene degradation; butanol and isobutanol biosynthesis (engineered); cyclohexanol degradation; cytidine-5'-diphosphate-glycerol biosynthesis; detoxification of reactive carbonyls in chloroplasts; ethanol degradation I; ethanol degradation II; ethanolamine utilization; ethylbenzene degradation (anaerobic); ethylene glycol degradation; formaldehyde oxidation II (glutathione-dependent); geraniol and geranial biosynthesis; geraniol and nerol degradation; glucosylglycerol biosynthesis; glycerol degradation II; glycerol degradation V; glycerol-3-phosphate shuttle; glycine betaine biosynthesis II (Gram-positive bacteria); heterolactic fermentation; iso-bile acids biosynthesis I; isopropanol biosynthesis (engineered); isopropylamine degradation; limonene degradation IV (anaerobic); mandelate degradation I; methanol oxidation to carbon dioxide; methanol oxidation to formaldehyde II; methylglyoxal degradation III; mitochondrial NADPH production (yeast); mixed acid fermentation; nitrate reduction VIIIb (dissimilatory); noradrenaline and adrenaline degradation; phenylethanol biosynthesis; phosphatidate biosynthesis (yeast); phytol degradation; propane degradation I; propane degradation II; pyruvate fermentation to (R)-acetoin I; pyruvate fermentation to butanol I; pyruvate fermentation to butanol II (engineered); pyruvate fermentation to ethanol I; pyruvate fermentation to ethanol II; pyruvate fermentation to ethanol III; pyruvate fermentation to hexanol (engineered); pyruvate fermentation to isobutanol (engineered); salicin biosynthesis; salicortin biosynthesis; salidroside biosynthesis; serotonin degradation; superpathway of fermentation (Chlamydomonas reinhardtii); toluene degradation to benzoate; traumatin and (Z)-3-hexen-1-yl acetate biosynthesis
BRENDA pathways: acetoin degradation; aerobic toluene degradation; cyclohexanol degradation; degradation of sugar acids; degradation of sugar alcohols; ethanol fermentation; formaldehyde oxidation; isoprenoid biosynthesis; leucine metabolism; lipid metabolism; non-pathway related; oxidative phosphorylation; phenylalanine metabolism; propanol degradation; tryptophan metabolism; tyrosine metabolism; valine metabolism
Protein:
- Cricetulus griseus, Ctenopharyngodon idella, Kluyveromyces marxianus, Saccharomyces cerevisiae, Vicia faba, Suncus murinus, Oryza sativa, Drosophila funebris, Drosophila immigrans, Drosophila melanogaster, Drosophila simulans, Drosophila virilis, Scaptodrosophila lebanonensis, Mus musculus, Homo sapiens, Rattus norvegicus, Equus caballus, Gallus gallus, Oryctolagus cuniculus, Mesocricetus auratus, Saara hardwickii, Saccharolobus solfataricus, Naja naja, Oncorhynchus mykiss, Chlamydomonas moewusii, Petroselinum crispum, Camellia sinensis, Brassica napus, Zea mays, Triticum monococcum, Avena sativa, Citrullus lanatus, Glycine max, Pisum sativum, Triticum aestivum, Aspergillus nidulans, Euglena longa, Sporotrichum pulverulentum, Meyerozyma guilliermondii, Meyerozyma guilliermondii B10-05, Schizosaccharomyces pombe, Megalodesulfovibrio gigas, Entamoeba histolytica, Alligator mississippiensis, Thermoanaerobacter brockii, Crocus sativus, Pelophylax perezi, Geobacillus stearothermophilus, Entamoeba histolytica HM1, Rhodococcus erythropolis, Zygosaccharomyces rouxii, Acinetobacter calcoaceticus, Neurospora crassa, Escherichia coli, Hafnia alvei, Klebsiella oxytoca, Klebsiella pneumoniae, Pseudomonas aeruginosa, Mucor circinelloides, Mucor circinelloides YR-1, Leifsonia sp., Leifsonia sp. S749, Kluyveromyces lactis, Malus domestica, Fragaria x ananassa, Methylorubrum extorquens, Saccharolobus solfataricus Gtheta, Thermus thermophilus, Thermus thermophilus HB27 / ATCC BAA-163 / DSM 7039, Corynebacterium glutamicum R, Natronomonas pharaonis, Vitis vinifera, Magnusiomyces capitatus, Anastrepha fraterculus, Anastrepha obliqua, [Candida] maris, [Candida] maris IFO10003, Rhodococcus ruber DSM 44514, Aeropyrum pernix, Haloferax volcanii, Parageobacillus thermoglucosidasius, Parageobacillus thermoglucosidasius C56-YS93, Corynebacterium glutamicum, Corynebacterium glutamicum ATCC 13032, Micrococcus luteus, Thermotoga maritima, Zymomonas mobilis, Thermus thermophilus BH27, Parvibaculum lavamentivorans, Citrobacter sp., Saccharomyces cerevisiae TMB3000, Arabidopsis thaliana, Saccharomyces cerevisiae BY47420, Citrobacter sp. S-77, Pyrococcus furiosus, Rhodococcus ruber, Rhodococcus ruber DSM 44541, Acetobacter aceti, Gluconacetobacter diazotrophicus, Bacillus subtilis, Bacillus subtilis R5 [Talbot 1981, Fong 1991, Pessione 1990, Leblova 1989, Keung 1989a, Tong 1988, Vilageliu 1982, Edenberg 1991, Herrera 1983, Woronick 1975, Schneider-Bernloehr 1988, Kvassman 1987, Andersson 1982, Dahl 1983, Ramaswamy 1999, Adolph 1991, Freudenreich 1984, Samama 1986, Eklund 1989, Maret 1979, Skerker 1989, Benach 1999, Tsai 1982, Favilla 1980, von Bahr-Lindstroem 1978]
- further papers [Hoshino 1985, Keung 1989b, Keung 1988, Julia 1987, Pares 1990, Hjelmqvist 1996, Plapp 1986, Li 1994, Pearl 1993, Shafqat 1996, Bauermeister 1978, Winberg 1986, Winberg 1988, Heinstra 1988, Juan 1981, Lee 1982, Rella 1987, Grondal 1983, Ammendola 1992, Liang 1990, Hatanaka 1972, Stiborova 1979, Leblova 1972, Langston 1979, Shimomura 1983]
- further papers [Creaser 1985, Morosoli 1974, Rudge 1986, Indrati 1992, Tkachenko 2000, Yamazaki 1984, Mazid 1982, Dickinson 1973, Ganzhorn 1987, Weinhold 1995, Pocker 1996, Leskovac 1998, Langeland 1999, Hensgens 1993, Flores 1996, Persson 1993, Gergel 1996, Lamed 1980, Kim 2002, Hadizadeh 2004, Martras 2004a, Plapp 2003, Fontaine 2002, Miroliaei 2002, Vanni 2002]
- further papers [Rosell 2003, Shim 2003, Avila 2002, Koumanov 2003, Kragl 1996, Vicenzi 1997, Sit 1990, Blacklock 1993, Nosova 1997, Duron-Castellanos 2005, Inoue 2005, Park 2005, Haseba 2006, Westerlund 2005, Negoro 2005, Kazuoka 2007, Mazzoni 2006, Defilippi 2005, Koutsompogeras 2006, Ikegaya 2005, Jelski 2006, Sica 1994, Giordano 1999, Trincone 1990, Cannio 1999]
- further papers [Fiorentino 2003, Casadio 2002, Ammendola 1995, Quintanilla 2007, Pennacchio 2008, Kotrbova-Kozak 2007, Barzegar 2008, Yoshimoto 2008, Jelski 2008a, Cao 2008, Li 2008, Sauvage 2007, Xu 2007, Yamada-Onodera 2007, Jelski 2008b, Amao 2007, Men 2007, Reverter-Branchat 2007, Jelski 2007, Abuin 2008, Jelski 2008c, Zhao 2009, Plapp 2010, Markossian 2008, Staab 2008]

References:
[Talbot 1981] Talbot, B.G.; Qureshi, A.A.; Cohen, R.; Thirion, J.P. Purification and properties of two distinct groups of ADH isozymes from Chinese hamster liver (1981), Biochem. Genet., 19, 813-829.
[Fong 1991] Fong, W.P. Isolation and characterization of grass carp (Ctenopharyngodon idellus) liver alcohol dehydrogenase (1991), Comp. Biochem. Physiol. B, 98, 297-302.
[Pessione 1990] Pessione, E.; Pergola, L.; Cavaletto, M.; Giunta, C.; Trotta, A.; Vanni, A. Extraction, purification and characterization of ADH1 from the budding yeast Kluyveromyces marxianus (1990), Ital. J. Biochem., 39, 71-82.
[Leblova 1989] Leblova, S.; El Ahmad, M. Characterization of alcohol dehydrogenase isolated from germinating bean (Vicia faba) seeds (1989), Collect. Czech. Chem. Commun., 54, 2519-2527.
[Keung 1989a] Keung, W.M.; Ho, Y.W.; Fong, W.P.; Lee, C.Y. Isolation and characterization of shrew (Suncus murinus) liver alcohol dehydrogenase (1989), Comp. Biochem. Physiol. B, 93, 169-173.
[Tong 1988] Tong, W.F.; Lin, S.W. Purification and biochemical properties of rice alcohol dehydrogenase (1988), Bot. Bull. Acad. Sin., 29, 245-253.
[Vilageliu 1982] Vilageliu, L.; Juan, E.; Gonzalez-Duarte, R. Determination of some biochemical features of alcohol dehydrogenase from Drosophila melanogaster, Drosophila simulans, Drosophila virilis, Drosophila funebris, Drosophila imigrans and drosophila lebanonensis. Comparison of their properties and estimation of the homology of the ADH enzyme of different species (1982), Adv. Genet. , Dev. , Evol. Drosophila, [Proc. Eur. Drosophila Res. Conf. ] (Lakovaara, S. , ed. ) Plenum N. Y., 7, 237-250.
[Edenberg 1991] Edenberg, H.J.; Brown, C.J.; Carr, L.G.; Ho, W.H.; Hu, M.W. Alcohol dehydrogenase gene expression and cloning of the mouse chi-like ADH (1991), Adv. Exp. Med. Biol., 284, 253-262.
[Herrera 1983] Herrera, E.; Zorzano, A.; Fresneda, V. Comparative kinetics of human and rat liver alcohol dehydrogenase (1983), Biochem. Soc. Trans., 11, 729-730.
[Woronick 1975] Woronick, C.L. Alcohol dehydrogenase from human liver (1975), Methods Enzymol., 41B, 369-374.
[Schneider-Bernloehr 1988] Schneider-Bernloehr, H.; Formicka-Kozlowska, G.; Buehler, R.; Wartburg, J.P.; Zeppezauer, M. Active-site-specific zinc-depleted and reconstituted cobalt(II) human-liver alcohol dehydrogenase. Preparation, characterization and complexation with NADH and trans-4-(N,N-dimethylamino)-cinnamaldehyde (1988), Eur. J. Biochem., 173, 275-280.
[Kvassman 1987] Kvassman, J.; Pettersson, G. Kinetics of coenzyme binding to liver alcohol dehydrogenase in the pH range 10-12 (1987), Eur. J. Biochem., 166, 167-172.
[Andersson 1982] Andersson, L.; Mosbach, K. Alcohol dehydrogenase from horse liver by affinity chromatography (1982), Methods Enzymol., 89, 435-445.
[Dahl 1983] Dahl, K.H.; Eklund, H.; McKinley-McKee, J.S. Enantioselective affinity labelling of horse liver alcohol dehydrogenase. Correlation of inactivation kinetics with the three-dimensional structure of the enzyme (1983), Biochem. J., 211, 391-396.
[Ramaswamy 1999] Ramaswamy, S. Dynamics in alcohol dehydrogenase elucidated from crystallographic investigations (1999), Adv. Exp. Med. Biol., 7, 275-284.
[Adolph 1991] Adolph, H.W.; Maurer, P.; Schneider-Bernloehr, H.; Sartorius, C.; Zeppezauer, M. Substrate specificity and stereoselectivity of horse liver alcohol dehydrogenase. Kinetic evaluation of binding and activation parameters controlling the catalytic cycles of unbranched, acyclic secondary alcohols and ketones as substrates of the native and active-site-specific Co(II)-substituted enzyme (1991), Eur. J. Biochem., 201, 615-625.
[Freudenreich 1984] Freudenreich, C.; Samama, J.P.; Biellmann, J.F. Design of inhibitors from the three-dimensional structure of alcohol dehydrogenase. Chemical synthesis and enzymatic properties (1984), J. Am. Chem. Soc., 106, 3344-3353.
[Samama 1986] Samama, J.P.; Hirsch, D.; Goulas, P.; Biellmann, J.F. Dependence of the substrate specificity and kinetic mechanism of horse-liver alcohol dehydrogenase on the size of the C-3 pyridinium substituent. 3-Benzoylpyridine-adenine dinucleotide (1986), Eur. J. Biochem., 159, 375-380.
[Eklund 1989] Eklund, H. Coenzyme binding in alcohol dehydrogenase (1989), Biochem. Soc. Trans., 17, 293-296.
[Maret 1979] Maret, W.; Andersson, I.; Dietrich, H.; Schneider-Bernloehr, H.; Einarsson, R.; Zeppezauer, M. Site-specific substituted cobalt(II) horse liver alcohol dehydrogenases. Preparation and characterization in solution, crystalline and immobilized state (1979), Eur. J. Biochem., 98, 501-512.
[Skerker 1989] Skerker, P.S.; Clark, D.S. Thermostability of alcohol dehydrogenase: evidence for distinct subunits with different deactivation properties (1989), Biotechnol. Bioeng., 33, 62-71.
[Benach 1999] Benach, J.; Atrian, S.; Gonzalez-Duarte, R.; Ladenstein, R. The catalytic reaction and inhibition mechanism of Drosophila alcohol dehydrogenase: observation of an enzyme-bound NAD-ketone adduct at 1.4 A resolution by X-ray crystallography (1999), J. Mol. Biol., 289, 335-355.
[Tsai 1982] Tsai, C.S. Multifunctionality of liver alcohol dehydrogenase: kinetic and mechanistic studies of esterase reaction (1982), Arch. Biochem. Biophys., 213, 635-642.
[Favilla 1980] Favilla, R.; Cavatorta, P.; Mazzini, A.; Fava, A. The peroxidatic reaction catalyzed by horse liver alcohol dehydrogenase. 2. Steady-state kinetics and inactivation (1980), Eur. J. Biochem., 104, 223-227.
[von Bahr-Lindstroem 1978] von Bahr-Lindstroem, H.; Andersson, L.; Mosbach, K.; Joernvall, H. Purification and characterization of chicken liver alcohol dehydrogenase (1978), FEBS Lett., 89, 293-297.
[Hoshino 1985] Hoshino, T.; Ishigura, I.; Ohta, Y. Rabbit liver alcohol dehydrogenase: purification and properties (1985), J. Biochem., 97, 1163-1172.
[Keung 1989b] Keung, W.M.; Yip, P.K. Rabbit liver alcohol dehydrogenase: isolation and characterization of class I isozymes (1989), Biochem. Biophys. Res. Commun., 158, 445-453.
[Keung 1988] Keung, W.M. A genuine organ specific alcohol dehydrogenase from hamster testes: isolation, characterization and developmental changes (1988), Biochem. Biophys. Res. Commun., 156, 38-45.
[Julia 1987] Julia, P.; Farres, J.; Pares, X. Characterization of three isoenzymes of rat alcohol dehydrogenase. Tissue distribution and physical and enzymatic properties (1987), Eur. J. Biochem., 162, 179-189.
[Pares 1990] Pares, X.; Moreno, A.; Cederlund, E.; Hoeoeg, J.O.; Joernvall, H. Class IV mammalian alcohol dehydrogenase. Structural data of the rat stomach enzyme reveal a new class well separated from those already characterized (1990), FEBS Lett., 277, 115-118.
[Hjelmqvist 1996] Hjelmqvist, L.; Shafqqat, J.; Siddiqi, A.R.; Joernvall, H. Linking of isoenzyme and class variability patterns in the emergence of novel alcohol dehydrogenase functions. Characterization of isozymes in Uromastix hardwickii (1996), Eur. J. Biochem., 236, 563-570.
[Plapp 1986] Plapp, B.V.; Sogin, D.C.; Dworschack, R.T.; Bohlken, D.P.; Woenckhaus, C. Kinetics of native and modified liver alcohol dehydrogenase with coenzyme analogues: isomerization of enzyme-nicotinamide adenine dinucleotide complex (1986), Biochemistry, 25, 5396-5402.
[Li 1994] Li, H.; Hallows, W.H.; Punzi, J.S.; Marquez, V.E.; Carrell, H.L.; Pankiewicz, K.W.; Watanabe, K.A.; Goldstein, B.M. Crystallographic studies of two alcohol dehydrogenase-bound analogues of thiazole-4-carboxamide adenine dinucleotide (TAD), the active anabolite of the antitumor agent tiazofurin (1994), Biochemistry, 33, 23-32.
[Pearl 1993] Pearl, L.H.; Demasi, D.; Hemmings, A.M.; Sica, F.; Mazzarella, L.; Raia, C.A.; D'Auria, S.; Rossi, M. Crystallization and preliminary X-ray analysis of an NAD(+)-dependent alcohol dehydrogenase fromthe extreme thermophilic archaebacterium Sulfolobus solfataricus (1993), J. Mol. Biol., 229, 782-784.
[Shafqat 1996] Shafqat, J.; Hjelmqvist, L.; Joernvall, H. Liver class-I alcohol dehydrogenase isozyme relationships and constant patterns in a variable basic structure. Distinctions from characterization of an ethanol dehydrogenase in cobra, Naja naja (1996), Eur. J. Biochem., 236, 571-578.
[Bauermeister 1978] Bauermeister, A.; Sargent, J. Purification and properties of an alcohol dehydrogenase from the liver and intestinal caecum of rainbow trout (Salmo gairdnerii) (1978), Biochem. Soc. Trans., 6, 222-224.
[Winberg 1986] Winberg, J.O.; Hovik, R.; McKinley-McKee, J.S.; Juan, E.; Gonzalez-Duarte, R. Biochemical properties of alcohol dehydrogenase from Drosophila lebanonensis (1986), Biochem. J., 235, 481-490.
[Winberg 1988] Winberg, J.O.; McKinley-McKee, J.S. Drosophila melanogaster alcohol dehydrogenase. Biochemical properties of the NAD+-plus-acetone-induced isoenzyme conversion (1988), Biochem. J., 251, 223-227.
[Heinstra 1988] Heinstra, P.W.H.; Thoerig, G.E.W.; Scharloo, W.; Drenth, W.; Nolte, R.J.M. Kinetics and thermodynamics of ethanol oxidation catalyzed by genetic variants of the alcohol dehydrogenase from Drosophila melanogaster and D. simulans (1988), Biochim. Biophys. Acta, 967, 224-233.
[Juan 1981] Juan, E.; Gonzalez-Duarte, R. Determination of some biochemical and structural features of alcohol dehydrogenases from Drosophila simulans and Drosophila virilis. Comparison of their properties with the Drosophila melanogaster Adhs enzyme (1981), Biochem. J., 195, 61-69.
[Lee 1982] Lee, C.Y. Alcohol dehydrogenase from Drosophila melanogaster (1982), Methods Enzymol., 89, 445-450.
[Rella 1987] Rella, R.; Raia, C.A.; Pensa, M.; Pisani, F.M.; Gambacorta, A.; de Rosa, M.; Rossi, M. A novel archaebacterial NAD+-dependent alcohol dehydrogenase. Purification and properties (1987), Eur. J. Biochem., 167, 475-479.
[Grondal 1983] Grondal, E.J.M.; Betz, A.; Kreuzberg, K. Partial purification and properties of alcohol dehydrogenase from unicellular green alga Chlamydomonas moewusii (1983), Phytochemistry, 22, 1695-1699.
[Ammendola 1992] Ammendola, S.; Raia, C.A.; Caruso, C.; Camardella, L.; D'Auria, S.; De Rosa, M.; Rossi, M. Thermostable NAD(+)-dependent alcohol dehydrogenase from Sulfolobus solfataricus: gene and protein sequence determination and relationship to other alcohol dehydrogenases (1992), Biochemistry, 31, 12514-12523.
[Liang 1990] Liang, Z.Q.; Hayase, F.; Nishimura, T.; Kato, H. Purification and characterization of NAD-dependent alcohol dehydrogenase and NADH-dependent 2-oxoaldehyde reductase from parsley (1990), Agric. Biol. Chem., 54, 1717-1719.
[Hatanaka 1972] Hatanaka, A.; Harada, T. Purification and properties of alcohol dehydrogenase from tea seeds (1972), Agric. Biol. Chem., 36, 2033-2035.
[Stiborova 1979] Stiborova, M.; Leblova, S. Kinetics of the reaction catalysed by rape alcohol dehydrogenase (1979), Phytochemistry, 18, 23-24.
[Leblova 1972] Leblova, S.; Ehlichova, D. Purification and some properties of alcohol dehydrogenase from maize (1972), Phytochemistry, 11, 1345-1346.
[Langston 1979] Langston, P.J.; Hart, G.E.; Pace, C.N. Purification and partial characterization of alcohol dehydrogenase from wheat (1979), Arch. Biochem. Biophys., 196, 611-618.
[Shimomura 1983] Shimomura, S.; Beevers, H. Alcohol dehydrogenase inactivator from rice seedlings. Properties and intracellular location (1983), Plant Physiol., 71, 742-746.
[Creaser 1985] Creaser, E.H.; Porter, R.L.; Britt, K.A.; Pateman, J.A.; Doy, C.H. Purification and preliminary characterization of alcohol dehydrogenase from Aspergillus nidulans (1985), Biochem. J., 225, 449-454.
[Morosoli 1974] Morosoli, R.; Begin-Heick, N. The partial purification and characterization of cytosol alcohol dehydrogenase from Astasia (1974), Biochem. J., 141, 469-475.
[Rudge 1986] Rudge, J.; Bickerstaff, G.F. Purification and properties of an alcohol dehydrogenase from Sporotrichum pulverulentum (1986), Enzyme Microb. Technol., 8, 120-124.
[Indrati 1992] Indrati, R.; Ohita, Y. Purification and properties of alcohol dehydrogenase from a mutant strain of Candida guilliermondii (1992), Can. J. Microbiol., 38, 953-957.
[Tkachenko 2000] Tkachenko, A.G.; Winston, G.W. Interaction of alcohol dehydrogenase with tert-butylhydroperoxide: stimulation of the horse liver and inhibition of the yeast enzyme (2000), Arch. Biochem. Biophys., 380, 165-173.
[Yamazaki 1984] Yamazaki, Y.; Maeda, H.; Satoh, A.; Hiromi, K. A kinetic study on the binding of monomeric and polymeric derivatives of NAD+ to yeast alcohol dehydrogenase (1984), J. Biochem., 95, 109-115.
[Mazid 1982] Mazid, M.A.; Laidler, K.J. pH Dependence of free and immobilized yeast alcohol dehydrogenase kinetics (1982), Can. J. Microbiol., 60, 100-107.
[Dickinson 1973] Dickinson, F.M.; Monger, G.P. A study of the kinetics and mechanism of yeast alcohol dehydrogenase with a variety of substrates (1973), Biochem. J., 131, 261-270.
[Ganzhorn 1987] Ganzhorn, A.J.; Green, D.W.; Hershey, A.D.; Gould, R.M.; Plapp, B.V. Kinetic characterization of yeast alcohol dehydrogenases. Amino acid residue 294 and substrate specificity (1987), J. Biol. Chem., 262, 3754-3761.
[Weinhold 1995] Weinhold, E.G.; Benner, S.A. Engineering yeast alcohol dehydrogenase. Replacing Trp54 by Leu broadens substrate specificity (1995), Protein Eng., 8, 457-461.
[Pocker 1996] Pocker, Y.; Li, H. Mechanistic enzymology of liver alcohol dehydrogenase. Kinetic and stereochemical characterization of retinal oxidation and reduction (1996), Adv. Exp.Med. Biol., 6, 331-338.
[Leskovac 1998] Leskovac, V.; Trivic, S.; Anderson, B.M. Use of competitive dead-end inhibitors to determine the chemical mechanism of action of yeast alcohol dehydrogenase (1998), Mol. Cell. Biochem., 178, 219-227.
[Langeland 1999] Langeland, B.T.; Morris, D.L.; McKinley-McKee, J.S. Metal binding properties of thiols: complexes with horse liver alcohol dehydrogenase (1999), Comp. Biochem. Physiol. B, 123, 155-162.
[Hensgens 1993] Hensgens, C.M.H.; Vonck, J.; van Beeumen, J.; Bruggen, E.F.J.; Hansen, T.A. Purification and characterization of an oxygen-labile, NAD-dependent alcohol dehydrogenase from Desulfovibrio gigas (1993), J. Bacteriol., 175, 2859-2863.
[Flores 1996] Flores, B.M.; Stanley, S.L.; Yong, T.S.; Ali, M.; Yang, W.; Diedrich, D.L.; Torian, B.E. Surface localization, regulation, and biologic properties of the 96-kDA alcohol/aldehyde dehydrogenase (EhADH2) of pathogenic Entamoeba histolytica (1996), J. Infect. Dis., 173, 226-231.
[Persson 1993] Persson, B.; Bergman, T.; Keung, W.M.; Waldenstroem, U.; Holmquist, B.; Vallee, B.L.; Joernvall, H. Basic features of class-I alcohol dehydrogenase variable and constant segments coordinated by inter-class and intra-class variabvility. Conclusions from characterization of the alligator enzyme (1993), Eur. J. Biochem., 216, 49-56.
[Gergel 1996] Gergel, D.; Cederbaum, A.I. Inhibition of the catalytic activity of alcohol dehydrogenase by nitric oxide is associated with S nitrosylation and the release of zinc (1996), Biochemistry, 35, 16186-16194.
[Lamed 1980] Lamed, R.; Zeikus, J.G. Ethanol production by thermophilic bacteria: relationship between fermentation product yields of and catabolic enzyme activities in Clostridium thermocellum and Thermoanaerobium brockii (1980), J. Bacteriol., 144, 569-578.
[Kim 2002] Kim, K.J.; Howard, A.J. Crystallization and preliminary X-ray diffraction analysis of the trigonal crystal form of Saccharomyces cerevisiae alcohol dehydrogenase I: evidence for the existence of Zn ions in the crystal (2002), Acta Crystallogr. Sect. D, 58, 1332-1334.
[Hadizadeh 2004] Hadizadeh, M.; Keyhani, E. Detection and kinetic properties of alcohol dehydrogenase in dormant corm of Crocus sativus L (2004), Acta Hortic., 650, 127-139.
[Martras 2004a] Martras, S.; Alvarez, R.; Gallego, O.; Dominguez, M.; de Lera, A.R.; Farres, J.; Pares, X. Kinetics of human alcohol dehydrogenase with ring-oxidized retinoids: effect of Tween 80 (2004), Arch. Biochem. Biophys., 430, 210-217.
[Plapp 2003] Plapp, B.V.; Berst, K.B. Specificity of human alcohol dehydrogenase 1C*2 (gamma2gamma2) for steroids and simulation of the uncompetitive inhibition of ethanol metabolism (2003), Chem. Biol. Interact., 143-144, 183-193.
[Fontaine 2002] Fontaine, F.R.; Dunlop, R.A.; Petersen, D.R.; Burcham, P.C. Oxidative bioactivation of crotyl alcohol to the toxic endogenous aldehyde crotonaldehyde: association of protein carbonylation with toxicity in mouse hepatocytes (2002), Chem. Res. Toxicol., 15, 1051-1058.
[Miroliaei 2002] Miroliaei, M.; Nemat-Gorgani, M. Effect of organic solvents on stability and activity of two related alcohol dehydrogenases: a comparative study (2002), Int. J. Biochem. Cell Biol., 34, 169-175.
[Vanni 2002] Vanni, A.; Anfossi, L.; Pessione, E.; Giovannoli, C. Catalytic and spectroscopic characterisation of a copper-substituted alcohol dehydrogenase from yeast (2002), Int. J. Biol. Macromol., 30, 41-45.
[Rosell 2003] Rosell, A.; Valencia, E.; Ochoa, W.F.; Fita, I.; Pares, X.; Farres, J. Complete reversal of coenzyme specificity by concerted mutation of three consecutive residues in alcohol dehydrogenase (2003), J. Biol. Chem., 278, 40573-40580.
[Shim 2003] Shim, E.J.; Jeon, S.H.; Kong, K.H. Overexpression, purification, and biochemical characterization of the thermostable NAD-dependent alcohol dehydrogenase from Bacillus stearothermophilus (2003), J. Microbiol. Biotechnol., 13, 738-744.
[Avila 2002] Avila, E.E.; Martinez-Alcaraz, E.R.; Barbosa-Sabanero, G.; Rivera-Baron, E.I.; Arias-Negrete, S.; Zazueta-Sandoval, R. Subcellular localization of the NAD+-dependent alcohol dehydrogenase in Entamoeba histolytica trophozoites (2002), J. Parasitol., 88, 217-222.
[Koumanov 2003] Koumanov, A.; Benach, J.; Atrian, S.; Gonzalez-Duarte, R.; Karshikoff, A.; Ladenstein, R. The catalytic mechanism of Drosophila alcohol dehydrogenase: evidence for a proton relay modulated by the coupled ionization of the active site lysine/tyrosine pair and a NAD+ ribose OH switch (2003), Proteins, 51, 289-298.
[Kragl 1996] Kragl, U.; Kruse, W.; Hummel, W.; Wandrey, C. Enzyme engineering aspects of biocatalysis: Cofactor regeneration as example (1996), Biotechnol. Bioeng., 52, 309-319.
[Vicenzi 1997] Vicenzi, J.T.; Zmijewski, M.J.; Reinhard, M.R.; Landen, B.E.; Muth, W.L.; Marler, P.G. Large-scale stereoselective enzymatic ketone reduction with in-situ product removal via polymeric adsorbent resins (1997), Enzyme Microb. Technol., 20, 494-499.
[Sit 1990] Sit, S.Y.; Parker, R.A.; Motoc, I.; Han, W.; Balasubramanian, N. Synthesis, biological profile, and quantitative structure-activity relationship of a series of novel 3-hydroxy-3-methylglutaryl coenzyme A reductase inhibitors (1990), J. Med. Chem., 33, 2982-2999.
[Blacklock 1993] Blacklock, T.J.; Sohar, P.; Butcher, J.W.; Lamanec, T.; Grabowski, E.J.J. An enantioselective synthesis of the topically-active carbonic anhydrase inhibitor MK-0507:5,6-dihydro-(s)-4-(ethylamino)-(s)-6-mehtyl-4H-thieno[2,3-beta]thiopyran-2-sulfonamide 7,7-dioxide hydrochloride (1993), J. Org. Chem., 58, 1672-1679.
[Nosova 1997] Nosova, T.; Jousimies-Somer, H.; Kaihovaara, P.; Jokelainen, K.; Heine, R.; Salaspuro, M. Characteristics of alcohol dehydrogenases of certain aerobic bacteria representing human colonic flora (1997), Alcohol. Clin. Exp. Res., 21, 489-494.
[Duron-Castellanos 2005] Duron-Castellanos, A.; Zazueta-Novoa, V.; Silva-Jimenez, H.; Alvarado-Caudillo, Y.; Pena Cabrera, E.; Zazueta-Sandoval, R. Detection of NAD+dependent alcohol dehydrogenase activities in YR-1 strain of Mucor circinelloides, a potential bioremediator of petroleum contaminated soils (2005), Appl. Biochem. Biotechnol., 121-124, 279-288.
[Inoue 2005] Inoue, K.; Makino, Y.; Itoh, N. Purification and characterization of a novel alcohol dehydrogenase from Leifsonia sp. strain S749: a promising biocatalyst for an asymmetric hydrogen transfer bioreduction (2005), Appl. Environ. Microbiol., 71, 3633-3641.
[Park 2005] Park, H.; Kidman, G.; Northrop, D.B. Effects of pressure on deuterium isotope effects of yeast alcohol dehydrogenase using alternative substrates (2005), Arch. Biochem. Biophys., 433, 335-340.
[Haseba 2006] Haseba, T.; Duester, G.; Shimizu, A.; Yamamoto, I.; Kameyama, K.; Ohno, Y. In vivo contribution of class III alcohol dehydrogenase (ADH3) to alcohol metabolism through activation by cytoplasmic solution hydrophobicity (2006), Biochim. Biophys. Acta, 1762, 276-283.
[Westerlund 2005] Westerlund, M.; Galter, D.; Carmine, A.; Olson, L. Tissue- and species-specific expression patterns of class I, III, and IV Adh and Aldh 1 mRNAs in rodent embryos (2005), Cell Tissue Res., 322, 227-236.
[Negoro 2005] Negoro, M.; Wakabayashi, I. Enhancement of alcohol dehydrogenase activity in vitro by acetylsalicylic acid (2005), Eur. J. Pharmacol., 523, 25-28.
[Kazuoka 2007] Kazuoka, T.; Oikawa, T.; Muraoka, I.; Kuroda, S.; Soda, K. A cold-active and thermostable alcohol dehydrogenase of a psychrotorelant from Antarctic seawater, Flavobacterium frigidimaris KUC-1 (2007), Extremophiles, 11, 257-267.
[Mazzoni 2006] Mazzoni, C.; Iacchini, S.; Serafini, A.; Falcone, C. Characterization of a Kluyveromyces lactis mutant with altered regulation of mitochondrial alcohol dehydrogenases (2006), FEMS Yeast Res., 6, 421-427.
[Defilippi 2005] Defilippi, B.G.; Dandekar, A.M.; Kader, A.A. Relationship of ethylene biosynthesis to volatile production, related enzymes, and precursor availability in apple peel and flesh tissues (2005), J. Agric. Food Chem., 53, 3133-3141.
[Koutsompogeras 2006] Koutsompogeras, P.; Kyriacou, A.; Zabetakis, I. Characterizing NAD-dependent alcohol dehydrogenase enzymes of Methylobacterium extorquens and strawberry (Fragaria x ananassa cv. Elsanta) (2006), J. Agric. Food Chem., 54, 235-242.
[Ikegaya 2005] Ikegaya, K. Kinetic analysis about the effects of neutral salts on the thermal stability of yeast alcohol dehydrogenase (2005), J. Biochem., 137, 349-354.
[Jelski 2006] Jelski, W.; Chrostek, L.; Markiewicz, W.; Szmitkowski, M. Activity of alcohol dehydrogenase (ADH) isoenzymes and aldehyde dehydrogenase (ALDH) in the sera of patients with breast cancer (2006), J. Clin. Lab. Anal., 20, 105-108.
[Sica 1994] Sica, F.; Demasi, D.; Mazzarella, D.L.; Zagari, A.; Capasso, S.; Pearl, L.H.; D'Auria, S.; Raia, C.A.; Rossi, M. Elimination of twinning in crystals of Sulfolobus sofataricus alcohol dehydrogenase holo-enzyme by growth in agarose gels (1994), Acta Crystallogr. Sect. D, 50, 508-511.
[Giordano 1999] Giordano, A.; Cannio, R.; La Cara, F.; Bartolucci, S.; Rossi, M.; Raia, C.A. Asn249Tyr substitution at the coenzyme binding domain activates Sulfolobus solfataricus alcohol dehydrogenase and increases its thermal stability. (1999), Biochemistry, 38, 3043-3054.
[Trincone 1990] Trincone, A.; Lama, L.; Rella, R.; D'Auria, S.; Raia, C.A.; Nicolaus, B. Determination of hydride transfer stereospecificity of NADH-dependent alcohol-aldehyde/ketone oxidoreductase from Sulfolobus solfataricus (1990), Biochim. Biophys. Acta, 1041, 94-96.
[Cannio 1999] Cannio, R.; Fiorentino, G.; Rossi, M.; Bartolucci, S. The alcohol dehydrogenase gene: distribution among Sulfolobales and regulation in Sulfolobus solfataricus (1999), FEMS Microbiol. Lett., 170, 31-39.
[Fiorentino 2003] Fiorentino, G.; Cannio, R.; Rossi, M.; Bartolucci, S. Transcriptional regulation of the gene encoding an alcohol dehydrogenase in the archaeon Sulfolobus solfataricus involves multiple factors and control elements (2003), J. Bacteriol., 185, 3926-3934.
[Casadio 2002] Casadio, R.; Martelli, P.L.; Giordano, A.; Rossi, M.; Raia, C.A. A low-resolution 3D model of the tetrameric alcohol dehydrogenase from Sulfolobus solfataricus (2002), Protein Eng., 15, 215-223.
[Ammendola 1995] Ammendola, S.; Raucci, G.; Incani, O.; Mele, A.; Tramontano, A.; Wallace, A. Replacing the glutamate ligand in the structural zinc site of Sulfolobus solfataricus alcohol dehydrogenase with a cysteine decreases thermostability. (1995), Protein Eng., 8, 31-37.
[Quintanilla 2007] Quintanilla, M.E.; Tampier, L.; Sapag, A.; Gerdtzen, Z.; Israel, Y. Sex differences, alcohol dehydrogenase, acetaldehyde burst, and aversion to ethanol in the rat: a systems perspective (2007), Am. J. Physiol. Endocrinol. Metab., 293, E531-E537.
[Pennacchio 2008] Pennacchio, A.; Pucci, B.; Secundo, F.; La Cara, F.; Rossi, M.; Raia, C.A. Purification and characterization of a novel recombinant highly enantioselective short-chain NAD(H)-dependent alcohol dehydrogenase from Thermus thermophilus (2008), Appl. Environ. Microbiol., 74, 3949-3958.
[Kotrbova-Kozak 2007] Kotrbova-Kozak, A.; Kotrba, P.; Inui, M.; Sajdok, J.; Yukawa, H. Transcriptionally regulated adhA gene encodes alcohol dehydrogenase required for ethanol and n-propanol utilization in Corynebacterium glutamicum R (2007), Appl. Microbiol. Biotechnol., 76, 1347-1356.
[Barzegar 2008] Barzegar, A.; Moosavi-Movahedi, A.A.; Rezaei-Zarchi, S.; Saboury, A.A.; Ganjali, M.R.; Norouzi, P.; Hakimelahi, G.H.; Tsai, F.Y. The mechanisms underlying the effect of alpha-cyclodextrin on the aggregation and stability of alcohol dehydrogenase (2008), Biotechnol. Appl. Biochem., 49, 203-211.
[Yoshimoto 2008] Yoshimoto, M.; Sato, M.; Yoshimoto, N.; Nakao, K. Liposomal encapsulation of yeast alcohol dehydrogenase with cofactor for stabilization of the enzyme structure and activity (2008), Biotechnol. Prog., 24, 576-582.
[Jelski 2008a] Jelski, W.; Zalewski, B.; Szmitkowski, M. The activity of class I, II, III, and IV alcohol dehydrogenase (ADH) isoenzymes and aldehyde dehydrogenase (ALDH) in liver cancer (2008), Digest. Dis. Sci., 53, 2550-2555.
[Cao 2008] Cao, Y.; Liao, L.; Xu, X.W.; Oren, A.; Wang, C.; Zhu, X.F.; Wu, M. Characterization of alcohol dehydrogenase from the haloalkaliphilic archaeon Natronomonas pharaonis (2008), Extremophiles, 12, 471-476.
[Li 2008] Li, G.Y.; Huang, K.L.; Jiang, Y.R.; Yang, D.L.; Ding, P. Preparation and characterization of Saccharomyces cerevisiae alcohol dehydrogenase immobilized on magnetic nanoparticles (2008), Int. J. Biol. Macromol., 42, 405-412.
[Sauvage 2007] Sauvage, F.X.; Pradal, M.; Chatelet, P.; Tesniere, C. Proteome changes in leaves from grapevine (Vitis vinifera L.) transformed for alcohol dehydrogenase activity (2007), J. Agric. Food Chem., 55, 2597-2603.
[Xu 2007] Xu, S.; Lu, Y.; Li, J.; Zhang, Y.; Jiang, Z. Preparation of novel silica-coated alginate gel beads for efficient encapsulation of yeast alcohol dehydrogenase (2007), J. Biomater. Sci. Polym. Ed., 18, 71-80.
[Yamada-Onodera 2007] Yamada-Onodera, K.; Fukui, M.; Tani, Y. Purification and characterization of alcohol dehydrogenase reducing N-benzyl-3-pyrrolidinone from Geotrichum capitatum (2007), J. Biosci. Bioeng., 103, 174-178.
[Jelski 2008b] Jelski, W.; Zalewski, B.; Szmitkowski, M. Alcohol dehydrogenase (ADH) isoenzymes and aldehyde dehydrogenase (ALDH) activity in the sera of patients with liver cancer (2008), J. Clin. Lab. Anal., 22, 204-209.
[Amao 2007] Amao, Y.; Watanabe, T. Photochemical and enzymatic synthesis of methanol from formaldehyde with alcohol dehydrogenase from Saccharomyces cerevisiae and water-soluble zinc porphyrin (2007), J. Mol. Catal. B, 44, 27-31.
[Men 2007] Men, L.; Wang, Y. The oxidation of yeast alcohol dehydrogenase-1 by hydrogen peroxide in vitro (2007), J. Proteome Res., 6, 216-225.
[Reverter-Branchat 2007] Reverter-Branchat, G.; Cabiscol, E.; Tamarit, J.; Sorolla, M.A.; Angeles de la Torre, M.; Ros, J. Chronological and replicative life-span extension in Saccharomyces cerevisiae by increased dosage of alcohol dehydrogenase 1 (2007), Microbiology, 153, 3667-3676.
[Jelski 2007] Jelski, W.; Chrostek, L.; Szmitkowski, M. The activity of class I, II, III, and IV of alcohol dehydrogenase isoenzymes and aldehyde dehydrogenase in pancreatic cancer (2007), Pancreas, 35, 142-146.
[Abuin 2008] Abuin, E.; Lissi, E.; Leon, L. Kinetics of ethanol oxidation catalyzed by yeast alcohol dehydrogenase in aqueous solutions of sodium dodecylsulfate (2008), Protein J., 27, 247-252.
[Jelski 2008c] Jelski, W.; Szmitkowski, M. Alcohol dehydrogenase (ADH) and aldehyde dehydrogenase (ALDH) in the cancer diseases (2008), Clin. Chim. Acta, 395, 1-5.
[Zhao 2009] Zhao, Q.; Hou, Y.; Gong, G.H.; Yu, M.A.; Jiang, L.; Liao, F. Characterization of alcohol dehydrogenase from permeabilized brewers yeast cells immobilized on the derived attapulgite nanofibers (2009), Appl. Biochem. Biotechnol., 160, 2287-2299.
[Plapp 2010] Plapp, B.V. Conformational changes and catalysis by alcohol dehydrogenase (2010), Arch. Biochem. Biophys., 493, 3-12.
[Markossian 2008] Markossian, K.A.; Golub, N.V.; Khanova, H.A.; Levitsky, D.I.; Poliansky, N.B.; Muranov, K.O.; Kurganov, B.I. Mechanism of thermal aggregation of yeast alcohol dehydrogenase I: role of intramolecular chaperone (2008), Biochim. Biophys. Acta, 1784, 1286-1293.
[Staab 2008] Staab, C.A.; Hellgren, M.; Hoeoeg, J.O. Medium- and short-chain dehydrogenase/reductase gene and protein families: Dual functions of alcohol dehydrogenase 3: implications with focus on formaldehyde dehydrogenase and S-nitrosoglutathione reductase activities (2008), Cell. Mol. Life Sci., 65, 3950-3960.